# plekha1, pleckstrin homology domain containing, family A (phosphoinositide binding specific) member 1 (Danio rerio)

Lipid-related gene in the LIPID MAPS Proteome Database (LMP011778). Gene ID 406745. UniProt Q7ZYX2.

Synonyms: fc34a05; fc57h12; zgc:55676; wu:fc34a05; wu:fc57h12
Similarity: Contains 2 PH domains.
Similarity: Contains 2 PH domains. {ECO:0000256 RuleBase:RU003350}.
Domains: Pleckstrin homology domain; Pleckstrin homology-like domain